RTL3
Organism: Homo sapiens
Identifier: Q8N8U3
Protein name: Retrotransposon Gag-like protein 3

Regulation collected from pathway and interaction resources:
AR (Androgen receptor) regulates transcription of RTL3 [HTRIdb; PMID 20610535]

Intercellular roles and location: intracellular